LPS core biosynthesis in Klebsiella pneumoniae

Class: Bacterial outer membrane biogenesis

Member: ADP-L-glycero-D-manno-heptose-6-epimerase, gene hldD, UniProt Q9XCA1, EC 5.1.3.20
  ADP-D-glycero-beta-D-manno-heptose = ADP-L-glycero-beta-D-manno-heptose [RHEA:17577]
  Cofactors: NADP(+)
  Function: Catalyzes the interconversion between ADP-D-glycero-beta-D-manno-heptose and ADP-L-glycero-beta-D-manno-heptose via an epimerization at carbon 6 of the heptose.
Member: Lipopolysaccharide core biosynthesis glycosyltransferase WaaE, gene waaE, UniProt Q9XC90, EC 2.4.-.-
